glutathione metabolism (BRENDA pathway; reactions matched in BKMS-react)

- glutamate-cysteine ligase (EC 6.3.2.2) [Homo sapiens GCLC; Mus musculus Gclc; Saccharomyces cerevisiae S288C GSH1; Escherichia coli K-12 ybdK, gshA; Arabidopsis thaliana GSH1]: ATP + L-glutamate + L-cysteine = ADP + phosphate + gamma-L-glutamyl-L-cysteine
   note: natural substrates
   ids: KEGG R00894; MetaCyc GLUTCYSLIG-RXN; SABIO-RK 1217; BRENDA BR112
- bis-gamma-glutamylcystine reductase (EC 1.8.1.13): 2 gamma-glutamylcysteine + NADP+ = bis-gamma-glutamylcystine + NADPH + H+
   note: natural substrates
   ids: KEGG R02742; MetaCyc 1.6.4.9-RXN; BRENDA BR36930
- trypanothione-disulfide reductase (EC 1.8.1.12); peptide-methionine (R)-S-oxide reductase (EC 1.8.4.12) [Homo sapiens MSRB1, MSRB2, MSRB3; Mus musculus Msrb1, Msrb2, Msrb3; Saccharomyces cerevisiae S288C MXR2; Escherichia coli K-12 msrB; Arabidopsis thaliana MSRB1, MSRB2, MSRB3, MSRB4, MSRB5, MSRB6, MSRB7, MSRB8, MSRB9; Bacillus subtilis subsp. subtilis str. 168 msrB]: trypanothione + NADP+ = trypanothione disulfide + NADPH + H+
   note: natural substrates
   ids: KEGG R03821; MetaCyc 1.8.1.12-RXN; SABIO-RK 3577; BRENDA BR37012
- gamma-glutamylcyclotransferase (EC 4.3.2.9) [Homo sapiens GGCT; Mus musculus Ggct; Arabidopsis thaliana GGCT2]: alpha-(gamma-L-glutamyl)-L-amino acid = alpha-L-amino acid + 5-oxo-L-proline
   note: general reaction (see R02743); natural substrates, generic
   ids: KEGG R03749; MetaCyc GAMMA-GLUTAMYLCYCLOTRANSFERASE-RXN; BRENDA BR44112,BS321692
- glutathionylspermidine synthase (EC 6.3.1.8) [Escherichia coli K-12 gss]; trypanothione synthase (EC 6.3.1.9): glutathione + spermidine + ATP = glutathionylspermidine + ADP + phosphate
   note: natural substrates
   ids: KEGG R01917; MetaCyc GSPSYN-RXN; SABIO-RK 1971; BRENDA BR99
- leucyl aminopeptidase (EC 3.4.11.1) [Homo sapiens LAP3; Mus musculus Lap3; Escherichia coli K-12 pepA; Arabidopsis thaliana LAP1, LAP2, LAP3; Bacillus subtilis subsp. subtilis str. 168 pepA]; bacterial leucyl aminopeptidase (EC 3.4.11.10) [Escherichia coli K-12 pepA; Bacillus subtilis subsp. subtilis str. 168 pepA, ywaD]; membrane alanyl aminopeptidase (EC 3.4.11.2) [Homo sapiens ANPEP; Mus musculus Anpep; Escherichia coli K-12 pepN; Arabidopsis thaliana APM1]; PepB aminopeptidase (EC 3.4.11.23) [Escherichia coli K-12 pepB]; aminopeptidase B (EC 3.4.11.6) [Homo sapiens RNPEP; Mus musculus Rnpep; Bacillus subtilis subsp. subtilis str. 168 ywaD];  (EC 3.4.13); cytosol nonspecific dipeptidase (EC 3.4.13.18) [Homo sapiens CNDP2; Mus musculus Cndp2; Escherichia coli K-12 pepD]; cysteinylglycine-S-conjugate dipeptidase (EC 3.4.13.23) [Homo sapiens LAP3; Mus musculus Lap3]: cysteinylglycine + H2O = cysteine + glycine
   note: Cys-Gly dipeptidase; natural substrates
   ids: KEGG R00899; MetaCyc RXN-6622; SABIO-RK 1221; BRENDA BS364761
- glutathione transferase (EC 2.5.1.18) [Homo sapiens GSTT2, GSTA1, GSTA2, GSTA3, GSTA4, GSTA5, GSTK1, GSTM1, GSTM2, GSTM3, GSTM4, GSTM5; Mus musculus Gsta1, Gsta2, Gsta3, Gsta4, Gstk1, Gstm1, Gstm2, Gstm3, Gstm4, Gstm5, Gstm6, Gstm7; Saccharomyces cerevisiae S288C GRX1, GRX2, GTT1, GTT2, GTO1, ECM4, GTO3; Escherichia coli K-12 gstA, gstB, yfcF; Arabidopsis thaliana DHAR1, DHAR2, DHAR3, DHAR4, P42769, GSTF2, GSTF3, GSTF4, GSTF5, GSTF6, GSTF7, GSTF8]; tRNA dimethylallyltransferase (EC 2.5.1.75) [Homo sapiens TRIT1; Mus musculus Trit1; Saccharomyces cerevisiae S288C MOD5; Escherichia coli K-12 miaA; Arabidopsis thaliana IPT2, IPT9; Bacillus subtilis subsp. subtilis str. 168 miaA]: RX + glutathione = HX + R-S-glutathione
   note: natural substrates
   ids: KEGG R03522; SABIO-RK 3310; BRENDA BR47501
- gamma-glutamyltransferase (EC 2.3.2.2) [Homo sapiens GGT1, GGT3P, GGT5, GGT6, GGT7; Mus musculus Ggt1, Ggt5, Ggt6, Ggt7; Saccharomyces cerevisiae S288C ECM38; Escherichia coli K-12 ggt; Arabidopsis thaliana GGT1, GGT2, GGT3; Bacillus subtilis subsp. subtilis str. 168 ggt, ywrD]: glutathione + an amino acid = L-cysteinylglycine + 5-L-glutamyl-amino acid
   note: natural substrates, generic
   ids: BRENDA BS370347
- glutathione synthase (EC 6.3.2.3) [Homo sapiens GSS; Mus musculus Gss; Saccharomyces cerevisiae S288C GSH2; Escherichia coli K-12 gshB; Arabidopsis thaliana GSH2]: ATP + gamma-L-glutamyl-L-cysteine + glycine = ADP + phosphate + glutathione
   note: natural substrates
   ids: KEGG R00497; MetaCyc GLUTATHIONE-SYN-RXN; SABIO-RK 927; BRENDA BR119
- 5-oxoprolinase (ATP-hydrolysing) (EC 3.5.2.9) [Homo sapiens OPLAH; Mus musculus Oplah; Saccharomyces cerevisiae S288C OXP1; Escherichia coli K-12 pxpA, pxpB, pxpC; Arabidopsis thaliana OXP1; Bacillus subtilis subsp. subtilis str. 168 pxpA, pxpB, pxpC]: ATP + 5-oxo-L-proline + 2 H2O = ADP + phosphate + L-glutamate
   note: natural substrates
   ids: KEGG R00251; MetaCyc 5-OXOPROLINASE-ATP-HYDROLYSING-RXN; SABIO-RK 759,8623; BRENDA BR22721
- trypanothione synthase (EC 6.3.1.9): glutathione + glutathionylspermidine + ATP = N1,N8-bis(glutathionyl)spermidine + ADP + phosphate
   note: natural substrates
   ids: KEGG R03822; MetaCyc 6.3.1.9-RXN; SABIO-RK 3578; BRENDA BR48737,BS427492
- glutathione-disulfide reductase (EC 1.8.1.7) [Homo sapiens GSR; Mus musculus Gsr; Saccharomyces cerevisiae S288C GLR1; Escherichia coli K-12 gor; Arabidopsis thaliana At3g24170, EMB2360]; thioredoxin-disulfide reductase (EC 1.8.1.9) [Homo sapiens SELENOT, TXNRD1, TXNRD2, TXNRD3; Mus musculus Selenot, Txnrd1, Txnrd2, Txnrd3; Saccharomyces cerevisiae S288C TRR1, TRR2; Escherichia coli K-12 trxB; Arabidopsis thaliana NTR1, NTR2, NTRC; Bacillus subtilis subsp. subtilis str. 168 trxB]; thioredoxin glutathione reductase (EC 1.8.1.B1); protein-disulfide reductase (glutathione) (EC 1.8.4.2) [Homo sapiens DNAJC10, TXNDC12; Mus musculus Dnajc10, Txndc12]: 2 glutathione + NADP+ = glutathione disulfide + NADPH + H+
   note: natural substrates
   ids: KEGG R00115; MetaCyc GLUTATHIONE-REDUCT-NADPH-RXN; SABIO-RK 695; BRENDA BR37011
- gamma-glutamyltransferase (EC 2.3.2.2) [Homo sapiens GGT1, GGT3P, GGT5, GGT6, GGT7; Mus musculus Ggt1, Ggt5, Ggt6, Ggt7; Saccharomyces cerevisiae S288C ECM38; Escherichia coli K-12 ggt; Arabidopsis thaliana GGT1, GGT2, GGT3; Bacillus subtilis subsp. subtilis str. 168 ggt, ywrD]; glutathione gamma-glutamate hydrolase (EC 3.4.19.13) [Homo sapiens GGT1, GGT3P, GGT5, GGT6, GGT7; Mus musculus Ggt1, Ggt5, Ggt6, Ggt7; Saccharomyces cerevisiae S288C ECM38; Escherichia coli K-12 ggt; Arabidopsis thaliana GGT1, GGT2, GGT3; Bacillus subtilis subsp. subtilis str. 168 ggt, ywrD]; glutaryl-7-aminocephalosporanic-acid acylase (EC 3.5.1.93): glutathione + H2O = L-cysteinylglycine + L-glutamate
   note: natural substrates
   ids: KEGG R00494; MetaCyc RXN-12618; SABIO-RK 926; BRENDA BR49838
Gene names in square brackets are Swiss-Prot proteins with that EC number.